Protein: Arhgap12 (Rho GTPase activating protein 12)
Species: Mus musculus
Database: PhosphoSitePlus regulatory sites
Protein type: GAP; GAP, Rac/Rho
UniProt: Q8C0D4

Modified sites with a known effect (4):
- T228 phosphorylation: STEQMRAtTPPNQGR | domain SH3-WW_linker | process: cell cycle regulation; cell motility, altered | PMID 18515860
- T229 phosphorylation: TEQMRATtPPNQGRP | domain SH3-WW_linker | process: cell cycle regulation; cell motility, altered | PMID 18515860
- S238 phosphorylation: PNQGRPDsPVYANLQ | domain SH3-WW_linker | process: cell cycle regulation; cell motility, altered | PMID 18515860
- Y241 phosphorylation: GRPDSPVyANLQELK | domain SH3-WW_linker | process: cell cycle regulation; cell motility, altered | PMID 18515860
